Relations of Homo sapiens CHAT in Comparative Toxicogenomics Database, through Pathway Commons
Pathway Commons computed the links between genes from records about chemicals. Many just mean that two genes share a chemical or a treatment in the cited papers.

CHAT has its expression controlled by SLURP1.
CHAT is affected by 2,2',4,4'-Tetrabromodiphenyl ether [PMID 31675489]; 2,4,6-tribromophenol [PMID 31675489]; 2,4-dibromophenyl 2,4,6-tribromophenyl ether [PMID 31675489]; 3,3',5,5'-tetrabromobisphenol A [PMID 31675489, 35950316]; 4,4'-sulfonyldiphenol [PMID 31601247]; 9-cis-retinoic acid [PMID 36805303]; CGP 52608 [PMID 28238834]; PhIP [PMID 20816883]; Resveratrol [PMID 23557933]; all-trans-retinoic acid [PMID 36805303]; arsenite(3-) [PMID 23974009]; benzo[a]pyrene [PMID 27901495]; bisphenol A [PMID 31601247, 31675489]; butanal [PMID 26079696]; cadmium atom [PMID 24376830]; daidzein [PMID 16428827]; decabromodiphenyl ether [PMID 31675489, 35950316]; fulvestrant [PMID 31601247]; methamphetamine [PMID 10089005]; methyllycaconitine [PMID 24365495]; oleamide [PMID 12843655]; scopolamine [PMID 20694781, 26408985, 29133030]; simvastatin [PMID 16828882]; triclosan [PMID 30510588].
CHAT is in a complex with RORA.